A KEGG ortholog group

[Functional classification]
* KEGG Orthology (KO) > Brite Hierarchies > Protein families: metabolism > Polyketide biosynthesis proteins
* Polyketide biosynthesis proteins > Polyketide tailoring proteins > Others

This ortholog is cyclo-acetoacetyl-L-tryptophan dimethylallyltransferase.
KEGG ortholog K15392
Symbol: CPAD
EC: 2.5.1.-

[References]
* Kato N et al. Genetic safeguard against mycotoxin cyclopiazonic acid production in Aspergillus oryzae. Chembiochem 12:1376-82 (2011) PMID:21608094
* Liu X and Walsh CT. Characterization of cyclo-acetoacetyl-L-tryptophan dimethylallyltransferase in cyclopiazonic acid biosynthesis: substrate promiscuity and site directed mutagenesis studies. Biochemistry 48:11032-44 (2009) PMID:19877600
